SEC14L4 (Homo sapiens): relations recorded in Comparative Toxicogenomics Database
Gene-to-gene relations here were derived automatically, often by joining two papers through a shared chemical. They need not mean that one gene acts on the other.

SEC14L4 has its expression controlled by PPARA [PMID 19710929].
SEC14L4 is affected by 2,3,7,8-tetrachlorodibenzodioxine [PMID 17942748, 19770486, 20106945, 21632981, 21998131, 26159488 and 1 more]; 3,3',4,4'-tetrachlorobiphenyl [PMID 20638727]; 4,4'-sulfonyldiphenol [PMID 31601247]; Arsenic [PMID 25304211]; CGP 52608 [PMID 28238834]; N(alpha)-methyl-L-tryptophan [PMID 31054353]; aristolochic acid A [PMID 33212167]; benzo[a]pyrene [PMID 20064835, 20106945, 27901495]; cisplatin [PMID 27392435]; cyclosporin A [PMID 19770486, 20106945]; dicrotophos [PMID 28302478]; endosulfan [PMID 26159488]; ethylparaben [PMID 37690743]; lead(0) [PMID 19921347]; leflunomide [PMID 28988120]; paracetamol [PMID 21420995]; pirinixic acid [PMID 19710929]; silicon dioxide [PMID 23806026]; sodium arsenite [PMID 29301061]; urethane [PMID 28818685].
SEC14L4 is in a complex with RORA.